Curated chemical-gene interactions, Comparative Toxicogenomics Database
Organism: Bos taurus

The compound results in decreased expression of mRNA:
- CYP17A1, LHCGR, STAR (PMID 24727680)

The compound results in increased expression of protein:
- CXCL8, IL6 (PMID 21990308)

Effects on cell and tissue processes:
- Lipopolysaccharides affects the reaction [the compound results in decreased steroid biosynthetic process], in Ovarian Follicle, Theca Cells (PMID 24727680)
- the compound results in decreased steroid biosynthetic process, in Ovarian Follicle, Theca Cells (PMID 24727680)

Compound: Peptidoglycan (MeSH D010457)
